POU2F2: innate immunity interactions
Curated in InnateDB. Organism: Homo sapiens.

- POU2F2 (Oct-2) physically associates with the IL5 promoter (physical association; IL5 DNA). electrophoretic mobility supershift assay, T cell, acute lymphoblastic leukemia cell, PMID 12354764